Gluconeogenesis in Orientia tsutsugamushi (strain Ikeda) (Rickettsia tsutsugamushi)

Class: Carbohydrate biosynthesis

Member: Triosephosphate isomerase, gene tpiA (OTT_1338), UniProt B3CTU9, EC 5.3.1.1
  D-glyceraldehyde 3-phosphate = dihydroxyacetone phosphate [RHEA:18585]
  Location: Cytoplasm
  Function: Involved in the gluconeogenesis. Catalyzes stereospecifically the conversion of dihydroxyacetone phosphate (DHAP) to D-glyceraldehyde-3-phosphate (G3P).
  Evidence for the pathway: by sequence model
